Caption: Metabolic pathway for the biodegradation of inosine and guanosine using B. paranthracis YD01. [EC:2.4.2.1], purine nucleoside phosphorylase; [EC:2.4.2.15], guanosine phosphorylase; [EC:1.17.1.4], xanthine dehydrogenase; [EC:1.17.3.2], xanthine oxidase; [EC: 3.5.4.3], guanine deaminase.
Paper: Biodegradation of Inosine and Guanosine by Bacillus paranthracis YD01. Xinyue Du, et al. Int J Mol Sci. 2023 Oct;24(19):14462. PMC10573016, F12
Pathway figure: Metabolic pathway for the biodegradation of inosine and guanosine using B
